Q (cpd11669) in ModelSEED biochemistry

formula C19H26O4, charge 0, mass 318.0

Synonyms: CoQ; Coenzyme Q; Ubiquinone

KEGG C00399; BiGG q

Formed in:
- 2 Cytochrome c3+ + QH2 <=> 2 Cytochrome c2+ + Q (rxn06106, EC 1.10.2.2)
- NAD + QH2 <=> NADH + H+ + Q (rxn06108, EC 1.6.5.3, 1.6.5.8)
- H+ + Nitrate + QH2 <=> H2O + Nitrite + Q (rxn06110, EC 1.7.99.4)
- Ubiquinol-6 <=> 2 H+ + Q (rxn06111, EC 1.6.5.3, 1.6.99.3)
- S-Adenosyl-L-methionine + 2-Octaprenyl-3-methyl-5-hydroxy-6-methoxy-1,4-benzoquinone <=> S-Adenosyl-homocysteine + Q (rxn06942, EC 2.1.1.64)
- 2 Cytochrome c3+ + QH2 <=> 2 Cytochrome c2+ + Q (rxn10811)
- O2 [inside] + 4 H+ [inside] + 2 QH2 [inside] <=> 2 H2O [inside] + 4 H+ [outside] + 2 Q [inside] (rxn12211)
- 2 Cytochrome c3+ [outside] + Ubiquinol-8 [outside] <=> 2 H+ [inside] + 2 Cytochrome c2+ [outside] + Q [outside] (rxn13820)
- 0.5 O2 [inside] + 2.5 H+ [inside] + Ubiquinol-8 [inside] <=> H2O [inside] + 2.5 H+ [outside] + Q [inside] (rxn13821)
- 2 H+ [inside] + Nitrate [inside] + Ubiquinol-8 [inside] <=> H2O [inside] + 2 H+ [outside] + Nitrite [inside] + Q [inside] (rxn13862)
- 2 NO + Ubiquinol-8 <=> H2O + Nitrous oxide + Q (rxn13863)
- Nitrous oxide + Ubiquinol-8 <=> H2O + N2 + Q (rxn13864)
- O2 + NH3 + QH2 <=> H2O + H+ + Hydroxylamine + Q (rxn14010, EC 1.14.99.39)
- A + QH2 <=> AH2 + Q (rxn14356, EC 1.6.5.3)
- S-Adenosyl-L-methionine + 2-Polyprenyl-3-methyl-5-hydroxy-6-methoxy-1,4-benzoquinone <=> S-Adenosyl-homocysteine + Q (rxn15785, EC 2.1.1.114, 2.1.1.64)
- O2 + 2 QH2 <=> 2 H2O + 2 Q (rxn16346, EC 1.10.3.10, 1.10.3.11)
- 2 H+ [outside] + Ubiquinol-6 [outside] + 2 Cytochromes-C-Oxidized [outside] <=> 4 H+ [inside] + Q [outside] + 2 Cytochromes-C-Reduced [outside] (rxn30644)
- Cytochrome c3+ + Ubiquinol-6 <=> 2 H+ + Cytochrome c2+ + Q (rxn31429)
- 2 Cytochrome c3+ + Ubiquinol-6 <=> 2 H+ + 2 Cytochrome c2+ + Q (rxn48569, EC 1.10.2.2)
- NAD + Ubiquinol-6 <=> NADH + H+ + Q (rxn48570, EC 1.6.5.3, 1.6.5.8)
Consumed in:
- Succinate + Q <=> Fumarate + QH2 (rxn06109, EC 1.3.5.1)
- S-Adenosyl-homocysteine + Q <=> S-Adenosyl-L-methionine + 2-Hexaprenyl-3-methyl-5-hydroxy-6-methoxy-1,4-benzoquinone (rxn06113, EC 2.1.1.114)
- mql7 + Q <=> Isopentenyldiphosphate + Geranylgeranyl diphosphate + RING (rxn06289)
- Q + Reduced electron-transferring flavoprotein <=> QH2 + Electron-transferring flavoprotein (rxn06692, EC 1.5.5.1)
- D-Glucose + Q <=> Gluconolactone + QH2 (rxn07122, EC 1.1.5.2)
- NADPH + H+ + Q <=> NADP + QH2 (rxn10799)
- L-Malate + Q <=> Oxaloacetate + QH2 (rxn12196)
- H2O + Pyruvate + Q <=> CO2 + Acetate + QH2 (rxn12210)
- FADH2 + Q <=> FAD + QH2 (rxn12212)
- NADH [inside] + 5 H+ [inside] + Q [inside] <=> NAD [inside] + 4 H+ [outside] + Ubiquinol-6 [inside] (rxn12213)
- 0.07 NAD + 0.07 NADP + 0.08 CoA + 0.07 FAD + 0.08 Pyridoxal phosphate + 0.08 S-Adenosyl-L-methionine + 0.08 Heme + 0.07 FMN + 0.08 TPP + 0.08 Tetrahydrofolate + 0.08 Siroheme + 0.08 Bactoprenyl diphosphate + 0.08 Q <=> 0.61 generic cofactor molecule (mass) (rxn12214)
- L-Lactate + Q <=> Pyruvate + QH2 (rxn12294)
- Q + tricarballylate <=> cis-Aconitate + QH2 (rxn12302)
- Ethanol + Q <=> Acetaldehyde + Ubiquinol-8 (rxn13804)
- S-Dihydroorotate + Q <=> Orotate + Ubiquinol-8 (rxn13824)
- Formate [inside] + 3 H+ [inside] + Q [inside] <=> CO2 [inside] + 2 H+ [outside] + Ubiquinol-8 [inside] (rxn13830)
- Glycerol-3-phosphate + Q <=> Glycerone-phosphate + Ubiquinol-8 (rxn13835)
- L-Lactate + Q <=> Pyruvate + Ubiquinol-8 (rxn13848)
- L-Malate + Q <=> Oxaloacetate + Ubiquinol-8 (rxn13852)
- NADH [inside] + 3 H+ [inside] + Q [inside] <=> NAD [inside] + 2 H+ [outside] + Ubiquinol-8 [inside] (rxn13856)
- NADH + H+ + Q <=> NAD + Ubiquinol-8 (rxn13857)
- NADPH + H+ + Q <=> NADP + Ubiquinol-8 (rxn13858)
- H2O + Pyruvate + Q <=> CO2 + Acetate + Ubiquinol-8 (rxn13891)
- D-Glucose + Q <=> Gluconolactone + Ubiquinol-8 (rxn13897)
- NADPH + Q <=> NADP + semiquinone-8 (rxn13898)
- FADH2 + Q <=> FAD + Ubiquinol-8 (rxn13907)
- Glycerol-3-phosphate + Q <=> Glycerone-phosphate + QH2 (rxn14017, EC 1.1.5.3)
- H2O + Hydroxylamine + 2 Q <=> Nitrite + 2 QH2 (rxn14202, EC 1.7.3.4)
- beta-D-Glucose + Q <=> Gluconolactone + QH2 (rxn15632, EC 1.1.5.2)
- Q + alpha-D-Glucose <=> Gluconolactone + QH2 (rxn15633, EC 1.1.5.2)
- Ethanol + Q <=> Acetaldehyde + QH2 (rxn16323, EC 1.1.5.5)
- Q <=> Ubiquinone_biomass (rxn31150)
- Q <=> C00399_biomass (rxn31741)
- H2O + Caffeine + Q <=> QH2 + 1,3,7-Trimethyluric acid (rxn39881)
- Succinate + Q <=> Fumarate + Ubiquinol-6 (rxn48571, EC 1.3.5.1)